Neuronal acetylcholine receptor subunit alpha-4 (gene CHRNA4, UniProt P43681, HMDBP12050, locus 20q13.2-q13.3)

Organism: Homo sapiens
General function: Involved in neurotransmitter receptor activity
Specific function: After binding acetylcholine, the AChR responds by an extensive change in conformation that affects all subunits and leads to opening of an ion-conducting channel across the plasma membrane

Pathways
3-Methylthiofentanyl Action Pathway (SMP00679); Alfentanil Action Pathway (SMP00413); Alvimopan Action Pathway (SMP00685); Anileridine Action Pathway (SMP00674); Benzocaine Action Pathway (SMP00392); Bupivacaine Action Pathway (SMP00393); Buprenorphine Action Pathway (SMP00684); Carfentanil Action Pathway (SMP00414); Chloroprocaine Action Pathway (SMP00394); Citalopram Action Pathway (SMP00424); Cocaine Action Pathway (SMP00395); Codeine Action Pathway (SMP00405); Desipramine Action Pathway (SMP00423); Dezocine Action Pathway (SMP00676); Dibucaine Action Pathway (SMP00396); Dihydromorphine Action Pathway (SMP00689); Dimethylthiambutene Action Pathway (SMP00680); Diphenoxylate Action Pathway (SMP00675); Escitalopram Action Pathway (SMP00425); Ethylmorphine Action Pathway (SMP00681); Fentanyl Action Pathway (SMP00415); Fluoxetine Action Pathway (SMP00426); Heroin Action Pathway (SMP00407); Hydrocodone Action Pathway (SMP00411); Hydromorphone Action Pathway (SMP00410); Imipramine Action Pathway (SMP00422); Ketobemidone  Action Pathway (SMP00690); Levallorphan Action Pathway (SMP00683); Levobupivacaine Action Pathway (SMP00397); Levomethadyl Acetate Action Action Pathway (SMP00677); Levorphanol Action Pathway (SMP00673); Lidocaine (Local Anaesthetic) Action Pathway (SMP00398); Mepivacaine Action Pathway (SMP00399); Methadone Action Pathway (SMP00408); Methadyl Acetate Action Pathway (SMP00678); Morphine Action Pathway (SMP00406); Nalbuphine Action Pathway (SMP00691); Naloxone Action Pathway (SMP00688); Naltrexone Action Pathway (SMP00687); Nicotine Action Pathway (SMP00431); Nicotine Metabolism Pathway (SMP00628); Oxybuprocaine Action Pathway (SMP00400); Oxycodone Action Pathway (SMP00409); Oxymorphone Action Pathway (SMP00412); Pentazocine Action Pathway (SMP00686); Prilocaine Action Pathway (SMP00401); Procaine Action Pathway (SMP00402); Proparacaine Action Pathway (SMP00403); Propoxyphene Action Pathway (SMP00672); Remifentanil Action Pathway (SMP00416); Ropivacaine Action Pathway (SMP00404); Sufentanil Action Pathway (SMP00417); Tramadol Action Action Pathway (SMP00671)

Associated metabolites
Ethanol (PMID 23641218, 19270242)